an_aldehyde (cpd29639) in ModelSEED biochemistry

formula CHOR, charge 0; SMILES *C=O

Synonyms: Aldehyd; RC(=O)H; aldehido; aldehidos; aldehydes; aldehydum; an aldehyde

ChEBI 17478

Formed in:
- NAD + 1-Alcohol <=> NADH + H+ + an_aldehyde (rxn48643)
- H+ + a 2-oxocarboxylate <=> CO2 + an_aldehyde (rxn48696)
- 1-Alcohol + Sulfur-Acceptors <=> 2 H+ + Donor-H2 + an_aldehyde (rxn48924)
- NADP + 1-Alcohol <=> NADPH + H+ + an_aldehyde (rxn49022)
- H2O + O2 + an aliphatic amine <=> NH3 + H2O2 + an_aldehyde (rxn49036)
- O2 + 1-Alcohol <=> H2O2 + an_aldehyde (rxn49308)
- H2O + O2 + a primary nitroalkane <=> H2O2 + Nitrite + an_aldehyde (rxn49380)
- H2O + an aliphatic amine + 2 Fe(III)-[cytochrome c550] <=> NH3 + 2 H+ + an_aldehyde + 2 Fe(II)-[cytochrome c550] (rxn49441)
- O2 + FMNH2 + Alkanesulfonate <=> H2O + FMN + Sulfite + an_aldehyde (rxn49525)
- H2O + O2 + a secondary aliphatic amine <=> H2O2 + Aralkylamine + an_aldehyde (rxn49769)
- 1-Hydroxyalkyl-sn-glycerol <=> Glycerol + an_aldehyde (rxn50491)
- 1-Alcohol + N,N-Dimethyl-4-nitrosoaniline <=> 4-(Hydroxylamino)-N,N-dimethylaniline + an_aldehyde (rxn52548)
- ATP + NADPH + a carboxylate <=> NADP + PPi + AMP + an_aldehyde (rxn53042)
- 1-Alcohol + 2 Fe(III)-[cytochrome cL] <=> 2 H+ + an_aldehyde + 2 Fe(II)-[cytochrome cL] (rxn53059)
- 1-Alcohol + 2 Fe(III)-[cytochrome c] <=> 2 H+ + an_aldehyde + 2 Fe(II)-[cytochrome c] (rxn53062)
- H2O + Sulfur-Acceptors + an aliphatic amine <=> NH3 + 2 H+ + Donor-H2 + an_aldehyde (rxn53081)
- 1-Alcohol + 2 Oxidized azurin <=> 2 H+ + 2 Reduced azurin + an_aldehyde (rxn53086)
- Aliphatic-S-hydroxynitriles <=> HCN + an_aldehyde (rxn54127)
- O2 + 2-Oxoglutarate + Primary-Alkyl-Sulfate-Esters <=> CO2 + Succinate + Sulfate + H+ + an_aldehyde (rxn55929)
Consumed in:
- H2O + NAD(P) + an_aldehyde <=> NAD(P)H + an_acid (rxn27701, EC 1.2.1.5)
- H2O + NADP + an_aldehyde <=> NADPH + H+ + a carboxylate (rxn48718)
- H2O + a_quinone + an_aldehyde <=> a quinol + a carboxylate (rxn48867)
- H2O + NAD + an_aldehyde <=> NADH + H+ + a carboxylate (rxn49040)
- H2O + an_aldehyde + 2 oxidized [2Fe-2S]-[ferredoxin] <=> 3 H+ + a carboxylate + 2 reduced [2Fe-2S]-[ferredoxin] (rxn49062)
- H2O + O2 + an_aldehyde <=> H2O2 + a carboxylate (rxn49097)
- H2O + Sulfur-Acceptors + an_aldehyde <=> 2 H+ + Donor-H2 + a carboxylate (rxn54171)